MIBiG BGC0001039: pyridomycin

Organism: Streptomyces pyridomyceticus (NCBI taxon 68260)
Biosynthetic class: NRPS, Type I; PKS
Locus: HM436809.1
Annotation: completeness unknown, quality questionable.

Compounds
- pyridomycin: C27H32N4O8, 540.2220 Da; SMILES CC/C(=C\1/C(=O)O[C@@H]([C@@H](C(=O)N[C@H]([C@@H]([C@H](C(=O)O1)C)O)CC2=CN=CC=C2)NC(=O)C3=C(C=CC=N3)O)C)/C; bioactivity: antibacterial; database ids pubchem:3034101

Assembly line
Modules named Unk have no recorded position, so they may be out of order or listed twice.
Module Unk01 on pyrE (NRPS type1): adenylation selecting threonine
Module Unk02 on pyrE (NRPS type1): adenylation selecting 3-(3-pyridyl)-alanine

Genes, in cluster order
- pyr1 (AEF33095.1): hypothetical protein
- pyr2 (AEF33074.1): 3-oxoacyl-[acyl-carrier protein] reductase. predicted role: biosynthetic, additional; domain order PKS_KR
- pyr3 (AEF33075.1): membrane protein
- pyr4 (AEF33094.1): decaheme cytochrome c
- pyr5 (AEF33096.1): 4-oxalocrotonate tautomerase
- pyrB (AEF33097.1): L-lysin 2-aminotransferase. predicted role: biosynthetic, additional; domains DegT_DnrJ_EryC1, Aminotran_1_2
- pyrA (AEF33098.1): 3-hydroxypicolinic acid:AMP ligase. predicted role: biosynthetic, additional; domain order AMP-binding
- pyrU (AEF33099.1): amino acid adenylation domain-containing protein. predicted role: biosynthetic, additional; domain order PP-binding
- pyrC (AEF33076.1): favin-dependent oxidoreductase. predicted role: other
- pyrD (AEF33077.1): sarcosine oxidase. predicted role: biosynthetic, additional; domains DAO
- pyrE (AEF33078.1): dimodular nonribosomal peptide synthetase. predicted role: biosynthetic; domain order Condensation_Starter - AMP-binding - PCP - Condensation_LCL - AMP-binding - PCP
- pyrF (AEF33079.1): polyketide synthase. predicted role: biosynthetic; domain order PKS_KS(Hybrid-KS) - PKS_AT - cMT - PCP
- pyrG (AEF33080.1): putative peptide synthetase. predicted role: biosynthetic; domain order Condensation_LCL - AMP-binding - CAL_domain - PKS_KR - PCP - Thioesterase
- pyrH (AEF33081.1): putative MbtH-like protein. predicted role: biosynthetic, additional
- pyrI (AEF33082.1): cytochrome P450. predicted role: biosynthetic, additional; domains p450
- pyrJ (AEF33083.1): putative aminotransferase. predicted role: biosynthetic, additional; domain order Aminotran_1_2
- pyrK (AEF33084.1): putative oxidoreductase. predicted role: biosynthetic, additional
- pyrL (AEF33085.1): dehydrogenase
- pyrM (AEF33087.1): putative dehydrogenase. predicted role: biosynthetic, additional
- pyrN (AEF33086.1): esterase. predicted role: biosynthetic, additional; domain order Thioesterase
- pyrO (AEF33088.1): TetR family transcriptional regulator. predicted role: regulatory
- pyrP (AEF33089.1): 3-dehydroquinate synthase
- pyrQ (AEF33090.1): aspartate kinase
- pyrR (AEF33091.1): cytochrome P450 family protein. predicted role: biosynthetic, additional; domains p450
- pyrS (AEF33092.1): choline dehydrogenase
- pyrT (AEF33093.1): putative aldehyde dehydrogenase. predicted role: biosynthetic, additional; domains Aldedh

References: PMID 21454714